Organism: Lactobacillus reuteri JCM 1112
Source: RegPrecise 3
Regulator type: RNA regulatory element
Size: 2 genes in 1 operons
Method: comparative genomics reconstruction; positions are relative to the first gene's start codon

Regulated operons:
- asnA-asnS. Element: GAAAAGCGATGAGAA... at -308 (score 123). Genes: asnA (LAR_1767): Aspartate--ammonia ligase (EC 6.3.1.1); asnS (LAR_1768): Asparaginyl-tRNA synthetase (EC 6.1.1.22).

Regulon: T-box(Asn) regulon
Biological process: Amino acid metabolism
Effector: Asn-tRNA
Regulator family: RF00230
Regulog: T-box(Asn) - Lactobacillaceae
